COXFA4L2 (NADH dehydrogenase (ubiquinone) 1 alpha subcomplex, 4-like 2)
Signalling relations curated in SPIKE. Organism: Homo sapiens.

Interacts with: LUC7L2 (Y2H) [PMID 16169070]; KCNA4 (Y2H) [PMID 16169070]; QTRT1 (Y2H) [PMID 16169070]; UBR1 (Y2H) [PMID 16169070]; ERG28 (Y2H) [PMID 16169070]; KAT5 (Y2H) [PMID 16169070]; DYNLL1 (Y2H) [PMID 16169070]; ANXA9 (Y2H) [PMID 16169070]; EIF3C (Y2H) [PMID 16169070]; PRKN (Y2H) [PMID 16169070]; SLC35F6 (Y2H) [PMID 16169070]